A biosynthetic gene cluster
Organism: Streptomyces sp. MSC090213JE08 (NCBI taxon 1670457)
Biosynthetic class: NRPS, Type I; PKS
Locus: LC269948.1
Annotation: completeness unknown, quality questionable.

Genes, in cluster order
- iga1 (BAX64242.1; 98 aa, + strand): LuxR family regulator. predicted role: regulatory
- iga2 (BAX64243.1; 252 aa, + strand): SARP family transcriptional regulator. predicted role: regulatory
- iga3 (BAX64244.1; 2541 aa, - strand): NRPS. predicted role: biosynthetic; domain order Cglyc - AMP-binding - PCP - Condensation_LCL - AMP-binding - PCP - Thioesterase
- iga4 (BAX64245.1; 345 aa, + strand): cysteine synthase. predicted role: biosynthetic, additional; domains PALP
- iga5 (BAX64246.1; 2709 aa, + strand): NRPS. predicted role: biosynthetic; domain order Condensation_Starter - AMP-binding - PCP - Epimerization - TIGR01720 - Cglyc - AMP-binding - PCP
- iga6 (BAX64247.1; 2447 aa, + strand): NRPS. predicted role: biosynthetic; domain order Cglyc - AMP-binding - PCP - Condensation_LCL - AMP-binding - PCP - Thioesterase
- iga7 (BAX64248.1; 80 aa, + strand): MbtH-like protein. predicted role: biosynthetic, additional
- iga8 (BAX64249.1; 321 aa, + strand): ABC transporter. predicted role: transport
- iga9 (BAX64250.1; 280 aa, + strand): ABC transporter. predicted role: transport
- iga10 (BAX64251.1; 83 aa, + strand): ACP. predicted role: biosynthetic, additional; domain order PP-binding
- iga11 (BAX64252.1; 409 aa, + strand): ketosynthase. predicted role: biosynthetic; domain order PKS_KS(Iterative-KS)
- iga12 (BAX64253.1; 378 aa, + strand): ketosynthase. predicted role: biosynthetic; domains ketoacyl-synt
- iga13 (BAX64254.1; 242 aa, + strand): ketoreductase. predicted role: biosynthetic, additional; domain order PKS_KR
- iga14 (BAX64255.1; 575 aa, + strand): flavin-dependent oxidoreductase. predicted role: biosynthetic, additional
- iga15 (BAX64256.1; 343 aa, + strand): alanine dehydrogenase. predicted role: biosynthetic, additional
- iga16 (BAX64257.1; 158 aa, + strand): MaoC dehydratase
- iga17 (BAX64258.1; 439 aa, + strand): histidine kinse. predicted role: regulatory
- iga18 (BAX64259.1; 214 aa, + strand): LuxR family regulator. predicted role: regulatory

Assembly line
Modules named Unk have no recorded position, so they may be out of order or listed twice.
Module Unk01 on iga3 (NRPS type1): adenylation selecting glycine [Sequence-based prediction; Structure-based inference]
Module Unk02 on iga3 (NRPS type1): adenylation selecting leucine [Sequence-based prediction; Structure-based inference]
Module Unk03 on iga5 (NRPS type1): adenylation selecting serine [Sequence-based prediction; Structure-based inference]
Module Unk04 on iga5 (NRPS type1): adenylation selecting serine [Sequence-based prediction; Structure-based inference]
Module Unk05 on iga6 (NRPS type1): adenylation selecting threonine [Sequence-based prediction; Structure-based inference]
Module Unk06 on iga6 (NRPS type1): adenylation selecting isoleucine [Sequence-based prediction; Structure-based inference]

References: PMID 27311327

This cluster makes ishigamide (MIBiG BGC0001623).

Compounds
- ishigamide